Reaction: Glycochenodeoxycholic acid 3-sulfate (MNXM1092998) [side 1] + hydrogencarbonate (MNXM1094693) [side 2] = Glycochenodeoxycholic acid 3-sulfate (MNXM1092998) [side 2] + hydrogencarbonate (MNXM1094693) [side 1]
Mass and charge balanced. Transport between compartments.

The same reaction in each source database:
- BiGG: Bicarbonate [extracellular] + Glycochenodeoxycholic acid 3-sulfate [cytosol] = Bicarbonate [cytosol] + Glycochenodeoxycholic acid 3-sulfate [extracellular]

Names: Glycochenodeoxycholic acid 3-sulfate via bicarbonate countertransport

Source identifiers: BiGG GCDCA3St
MetaNetX MNXR157530
